TR16 (TNF/NGF)
Organism: Homo sapiens
Source: HPMR, subclass

Members (3):
- EDA2R, NGFR, TNFRSF18